Organism: Neisseria meningitidis serogroup C (strain 053442)

Member: Anhydro-N-acetylmuramic acid kinase, gene anmK (NMCC_1765), UniProt A9M2L4, EC 2.7.1.170
  1,6-anhydro-N-acetyl-beta-muramate + ATP + H2O = N-acetyl-D-muramate 6-phosphate + ADP + H(+) [RHEA:24952]
  Function: Catalyzes the specific phosphorylation of 1,6-anhydro-N-acetylmuramic acid (anhMurNAc) with the simultaneous cleavage of the 1,6-anhydro ring, generating MurNAc-6-P. Is required for the utilization of anhMurNAc either imported from the medium or derived from its own cell wall murein, and thus plays a role in cell wall recycling.
  Evidence for the pathway: by sequence model
Member: Beta-hexosaminidase, gene nagZ (NMCC_0468), UniProt A9M1Z4, EC 3.2.1.52
  Hydrolysis of terminal non-reducing N-acetyl-D-hexosamine residues in N-acetyl-beta-D-hexosaminides.
  Location: Cytoplasm
  Function: Plays a role in peptidoglycan recycling by cleaving the terminal beta-1,4-linked N-acetylglucosamine (GlcNAc) from peptide-linked peptidoglycan fragments, giving rise to free GlcNAc, anhydro-N-acetylmuramic acid and anhydro-N-acetylmuramic acid-linked peptides.
  Evidence for the pathway: by sequence model

Pathway: peptidoglycan recycling (cell wall biogenesis) in Neisseria meningitidis serogroup C (strain 053442).
